Organism: Homo sapiens
Source: CORUM
Cell line: HEK293T cells
Purification: coimmunoprecipitation; fluorescence microscopy
Reference: PMID 26980730

Subunits (10):
- IFT46 (intraflagellar transport 46): Intraflagellar transport protein 46 homolog
- IFT25 (intraflagellar transport 25): Intraflagellar transport protein 25 homolog
- IFT74 (intraflagellar transport 74): Intraflagellar transport protein 74 homolog
- IFT52 (intraflagellar transport 52): Intraflagellar transport protein 52 homolog
- IFT22 (intraflagellar transport 22): Intraflagellar transport protein 22 homolog
- IFT70B (intraflagellar transport 70B): Intraflagellar transport protein 70B
- IFT81 (intraflagellar transport 81): Intraflagellar transport protein 81 homolog
- IFT27 (intraflagellar transport 27): Intraflagellar transport protein 27 homolog
- IFT56 (intraflagellar transport 56): Intraflagellar transport protein 56
- IFT88 (intraflagellar transport 88): Intraflagellar transport protein 88 homolog

Complex: Intraflagellar transport complex B core complex
Synonyms: IFT-B core complex
Functions: cilium; intraciliary transport
